HAPLN1 (Homo sapiens): relations recorded in Comparative Toxicogenomics Database
This database curates links between chemicals and genes. Its gene-to-gene pairs are inferred by rule, often only because both genes are linked to the same chemical, so the cited papers may not show a direct effect.

HAPLN1 has its expression controlled by NOG [PMID 27188386].
HAPLN1 is affected by 17beta-estradiol [PMID 14699072]; 4,4'-sulfonyldiphenol [PMID 31601247]; CGP 52608 [PMID 28238834]; Copper [PMID 20971185]; T-2 toxin [PMID 31863870]; aflatoxin B1 [PMID 27153756]; all-trans-retinoic acid [PMID 21934132]; belinostat [PMID 26272509, 27188386]; benzo[a]pyrene [PMID 27901495]; bis(2-ethylhexyl) phthalate [PMID 31163220]; cytarabine [PMID 21198554]; deoxynivalenol [PMID 31863870, 35307453]; dorsomorphin [PMID 27188386]; lithium chloride [PMID 23527032]; mercury dibromide [PMID 26272509, 27188386]; methylmercury chloride [PMID 23179753, 26272509, 27188386]; p-chloromercuribenzoic acid [PMID 26272509, 27188386]; panobinostat [PMID 26272509, 27188386]; phenylmercury acetate [PMID 26272509, 27188386]; progesterone [PMID 21540246, 21795739]; raloxifene hydrochloride [PMID 14699072]; silicon dioxide [PMID 23806026]; sunitinib [PMID 31533062]; tamoxifen [PMID 14699072]; triadimefon [PMID 26705709].
HAPLN1 is affected by trichostatin A [PMID 24935251, 26272509, 27188386]; triclosan [PMID 30510588]; valproic acid [PMID 20546886, 23179753, 23527032, 24383497, 24935251, 26272509 and 3 more]; vorinostat [PMID 26272509, 27188386].
HAPLN1 is in a complex with RORA.